LINC00305 (Homo sapiens): relations recorded in Comparative Toxicogenomics Database

LINC00305 is affected by 4,4'-sulfonyldiphenol [PMID 31601247]; Arsenic [PMID 25304211]; benzo[a]pyrene [PMID 22316170, 27901495]; bisphenol A [PMID 31601247]; cytarabine [PMID 21198554]; entinostat [PMID 27188386]; malathion [PMID 37047231]; valproic acid [PMID 23179753, 27188386]; vorinostat [PMID 27188386].